3-O-{beta-D-GlcA-(1->[3)-alpha-D-Xyl-(1->3)-beta-D-GlcA-(1->](n)-4)-beta-D-Xyl-(1->4)-Rib-ol-P-Rib-ol-P-3-beta-D-GalNAc-(1->3)-beta-D-GlcNAc-(1->4)-O-6-P-alpha-D-Man}-L-Thr-[protein] (cpd43476) in ModelSEED biochemistry

Formed in:
- UDPglucuronate + 3-O-{(1->[3)-alpha-D-Xyl-(1->3)-beta-D-GlcA-(1->](n)-4)-beta-D-Xyl-(1->4)-Rib-ol-P-Rib-ol-P-3-beta-D-GalNAc-(1->3)-beta-D-GlcNAc-(1->4)-O-6-P-alpha-D-Man}-L-Thr-[protein] <=> UDP + H+ + 3-O-{beta-D-GlcA-(1->[3)-alpha-D-Xyl-(1->3)-beta-D-GlcA-(1->](n)-4)-beta-D-Xyl-(1->4)-Rib-ol-P-Rib-ol-P-3-beta-D-GalNAc-(1->3)-beta-D-GlcNAc-(1->4)-O-6-P-alpha-D-Man}-L-Thr-[protein] (rxn56426)
Consumed in:
- 3-phosphoadenylylsulfate + 3-O-{beta-D-GlcA-(1->[3)-alpha-D-Xyl-(1->3)-beta-D-GlcA-(1->](n)-4)-beta-D-Xyl-(1->4)-Rib-ol-P-Rib-ol-P-3-beta-D-GalNAc-(1->3)-beta-D-GlcNAc-(1->4)-O-6-P-alpha-D-Man}-L-Thr-[protein] <=> Adenosine 3-5-bisphosphate + H+ + 3-O-{O-3-S-beta-D-GlcA-(1->[3)-alpha-D-Xyl-(1->3)-beta-D-GlcA-(1->](n)-4)-beta-D-Xyl-(1->4)-Rib-ol-P-Rib-ol-P-3-beta-D-GalNAc-(1->3)-beta-D-GlcNAc-(1->4)-O-6-P-alpha-D-Man}-L-Thr-[protein] (rxn56507)
- UDP-xylose + 3-O-{beta-D-GlcA-(1->[3)-alpha-D-Xyl-(1->3)-beta-D-GlcA-(1->](n)-4)-beta-D-Xyl-(1->4)-Rib-ol-P-Rib-ol-P-3-beta-D-GalNAc-(1->3)-beta-D-GlcNAc-(1->4)-O-6-P-alpha-D-Man}-L-Thr-[protein] <=> UDP + H+ + 3-O-{(1->[3)-alpha-D-Xyl-(1->3)-beta-D-GlcA-(1->](n+1)-4)-beta-D-Xyl-(1->4)-Rib-ol-P-Rib-ol-P-3-beta-D-GalNAc-(1->3)-beta-D-GlcNAc-(1->4)-O-6-P-alpha-D-Man}-L-Thr-[protein] (rxn56516)